Lipid IV(A) biosynthesis in Vibrio parahaemolyticus serotype O3:K6 (strain RIMD 2210633)

Class: Glycolipid biosynthesis

Sub-pathway: lipid IV(A) from (3R)-3-hydroxytetradecanoyl-[acyl-carrier-protein] and UDP-N-acetyl-alpha-D-glucosamine
Step 1 of 6: Acyl-[acyl-carrier-protein]--UDP-N-acetylglucosamine O-acyltransferase, gene lpxA (VP2306), UniProt Q87ME9, EC 2.3.1.129
  a (3R)-hydroxyacyl-[ACP] + UDP-N-acetyl-alpha-D-glucosamine = a UDP-3-O-[(3R)-3-hydroxyacyl]-N-acetyl-alpha-D-glucosamine + holo-[ACP] [RHEA:67812]
  Location: Cytoplasm
  Evidence for the pathway: by sequence model
Step 2 of 6: UDP-3-O-acyl-N-acetylglucosamine deacetylase, gene lpxC (VP0465), UniProt Q87SF9, EC 3.5.1.108
  a UDP-3-O-[(3R)-3-hydroxyacyl]-N-acetyl-alpha-D-glucosamine + H2O = a UDP-3-O-[(3R)-3-hydroxyacyl]-alpha-D-glucosamine + acetate [RHEA:67816]
  Cofactors: Zn(2+)
  Function: Catalyzes the hydrolysis of UDP-3-O-myristoyl-N-acetylglucosamine to form UDP-3-O-myristoylglucosamine and acetate, the committed step in lipid A biosynthesis.
  Evidence for the pathway: by sequence model
Step 4 of 6: UDP-2,3-diacylglucosamine hydrolase, gene lpxH (VP1148), UniProt Q87QK1, EC 3.6.1.54
  UDP-2-N,3-O-bis[(3R)-3-hydroxytetradecanoyl]-alpha-D-glucosamine + H2O = 2-N,3-O-bis[(3R)-3-hydroxytetradecanoyl]-alpha-D-glucosaminyl 1-phosphate + UMP + 2 H(+) [RHEA:25213]
  Cofactors: Mn(2+)
  Location: Cell inner membrane; Peripheral membrane protein; Cytoplasmic side
  Evidence for the pathway: by sequence model
Step 6 of 6: Tetraacyldisaccharide 4'-kinase, gene lpxK (VP0983), UniProt Q87R15, EC 2.7.1.130
  a lipid A disaccharide + ATP = a lipid IVA + ADP + H(+) [RHEA:67840]
  Evidence for the pathway: by sequence model
